MNXR131817: dimethylpropiothetin dethiomethylase

Reaction: pyruvate (MNXM23) + NH4(+) (MNXM729302) + methanol (MNXM729799) = O-Methyl-DL-serine (MNXM739234) + H2O (WATER)
Mass and charge balanced.
Compounds:
- pyruvate (MNXM23; chebi:15361), C3H3O3, charge -1, SMILES CC(=O)C(=O)[O-]
- NH4(+) (MNXM729302; chebi:28938), H4N, charge 1, SMILES [H][N+]([H])([H])[H]
- methanol (MNXM729799; chebi:17790), CH4O, charge 0, SMILES [H]OC([H])([H])[H]
- O-Methyl-DL-serine (MNXM739234; chebi:180594), C4H9NO3, charge 0, SMILES COCC(N)C(=O)O
- H2O (WATER; mnx:WATER), H2O, charge 0, SMILES [H]O[H]
EC numbers: 4.4.1.3 (dimethylpropiothetin dethiomethylase)

The same reaction in each source database:
- SABIO-RK 13179: H2O + O-Methylserine = Pyruvate + Methanol + NH3
